OA-6129 B1
KEGG compound C17373

Properties
  Formula: C20H31N3O8S
  Exact mass: 473.1832
  Mol weight: 473.54

Reactions
  OA-6129 B2 <=> OA-6129 B1 (R10750)
  3'-Phosphoadenylyl sulfate + OA-6129 B1 <=> Adenosine 3',5'-bisphosphate + OA-6129 C (R10751, EC 2.8.2.-)

Pathways
  Carbapenem biosynthesis (map00332)
  Biosynthesis of secondary metabolites (map01110)

Cross-references
  CAS: 82510-13-2
  PubChem: 96023726
  ChEBI: 81040
  KNApSAcK: C00018450
  J-GLOBAL: J2.806.286I
